EPHX2, epoxide hydrolase 2, cytoplasmic (Macaca mulatta)
========================================================

Lipid-related gene in the LIPID MAPS Proteome Database (LMP014063). Gene ID 712926.

Alternate names: epoxide hydrolase 2, cytoplasmic;
Map Location: chromosome:8